Kinetic measurements of one enzymatic reaction
Homo sapiens: 1-acylglycerol-3-phosphate O-acyltransferase (EC 2.3.1.51), LCLAT1 (Q6UWP7). Source: The microsomal cardiolipin remodeling enzyme acyl-CoA lysocardiolipin acyltransferase is an acyltransferase of multiple anionic lysophospholipids (PMID 19075029).
  - forward direction; recombinant; pH 7.5, 22 °C; concentration(unknown compound) 0.05 mg/ml, Vmax 0.0001248 mol s^-1 g^-1, Vmax/Km(Oleoyl-CoA) 0.4318 l g^-1 s^-1, concentration(1-Palmitoyl-2-lysophosphatidylinositol) 0.0002 M, Km(Oleoyl-CoA) 0.000289 M

Reaction: Oleoyl-CoA + 1-Palmitoyl-2-lysophosphatidylinositol <-> Coenzyme A + 1-Hexadecanoyl-2-(9Z-octadecenoyl)-sn-glycero-3-phospho-1'-myo-inositol (SABIO-RK)